MNXR159492: Metabolism (Formation/Degradation) of LysGluGlu

Reaction: L-lysine (MNXM1364268) + 2 L-glutamate (MNXM741173) = Lysyl-Glutamyl-Glutamate (MNXM744784) + 2 H2O (WATER)
Not balanced or not checked.
Compounds:
- L-lysine (MNXM1364268; chebi:32551), C6H15N2O2, charge 1, SMILES [NH3+]CCCC[C@H]([NH3+])C(=O)[O-]
- L-glutamate (MNXM741173; chebi:29985), C5H8NO4, charge -1, SMILES [NH3+][C@@H](CCC(=O)[O-])C(=O)[O-]
- Lysyl-Glutamyl-Glutamate (MNXM744784; biggM:lysgluglu), C27H45N7O12, charge -2, SMILES NCCCC[C@H](N)C(=O)N[C@@H](CCC(=O)[O-])C(=O)OC(=O)CC[C@H](N)C(=O)OC(=O)[C@H](CCC(=O)[O-])NC(=O)[C@@H](N)CCCCN
- H2O (WATER; mnx:WATER), H2O, charge 0, SMILES [H]O[H]

The same reaction in each source database:
- BiGG LYSGLUGLUr (Metabolism (Formation/Degradation) of LysGluGlu): 2 L-Glutamate + L-Lysine = 2 H2O H2O + Lysyl-Glutamyl-Glutamate
